Albumin structure and its tubular reabsorption
Oxidized Albumin as a Mediator of Kidney Disease. Stefanny M. Figueroa, et al. Antioxidants (Basel). 2021 Mar;10(3):404. PMC8000637, F1

Albumin structure and its tubular reabsorption. (A) Schematic drawing of the human serum albumin (HSA) structure. The mature HSA presents 585 amino acids and a molecular weight of 66.5 kDa, containing three homologous α-helical domains (I, II, and III), each comprised of two sub-domains A and B. Each sub-domain is represented by a rectangular bar with a unique color. The two Sudlow’s sites, high affinity binding sites for different molecules on HSA, are marked in black dashed lines. (B) Albumin is partially filtered in the glomeruli and reabsorbed by receptor-mediated endocytosis into proximal (71%) and distal tubule cells (26%). This schematic representation shows albumin internalization and its degradation in the proximal tubule. Albumin binds to the megalin–cubulin complex receptor and is directed into clathrin-coated vesicles for endocytosis. Following endocytosis, endosomal acidification occurs, which causes albumin dissociation from the megalin–cubulin complex, leading albumin to bind to the neonatal Fc receptor (FcRn). Finally, albumin is transferred to the lysosomal compartment for degradation (step a) or for the transcytotic pathway (step b), while the receptors may be recycled through dense apical tubules.

Candidate Homo sapiens genes, from OCR of the figure and alias matching: LRRC15, FCGRT, POMC
